BioModels BIOMD0000000222: Singh2006_TCA_Ecoli_glucose

Organism: Escherichia coli
Publication: PMID 16887020
Annotated as: Reactome REACT_1785, GO:0006097, GO:0006099, KEGG ko00020

This a model from the article:
Kinetic modeling of tricarboxylic acid cycle and glyoxylate bypass in Mycobacterium tuberculosis, and its application to assessment of drugtargets.
Singh VK , Ghosh I Theor Biol Med Model 2006 Aug 3;3:27 16887020 ,
Abstract:
BACKGROUND: Targeting persistent tubercule bacilli has become an important challenge in the development of anti-tuberculous drugs. As the glyoxylate bypass is essential for persistent bacilli, interference with it holds the potential for designing new antibacterial drugs. We have developed kinetic models of the tricarboxylic acid cycle and glyoxylate bypass in Escherichia coli and Mycobacterium tuberculosis, and studied the effects of inhibition of various enzymes in the M. tuberculosis model. RESULTS: We used E. coli to validate the pathway-modeling protocol and showed that changes in metabolic flux can be estimated from gene expression data. The M. tuberculosis model reproduced the observation that deletion of one of the two isocitrate lyase genes has little effect on bacterial growth in macrophages, but deletion of both genes leads to the elimination of the bacilli from the lungs. It also substantiated the inhibition of isocitrate lyases by 3-nitropropionate. On the basis of our simulation studies, we propose that: (i) fractional inactivation of both isocitrate dehydrogenase 1 and isocitrate dehydrogenase 2 is required for a flux through the glyoxylate bypass in persistent mycobacteria; and (ii) increasing the amountof active isocitrate dehydrogenases can stop the flux through the glyoxylate bypass, so the kinase that inactivates isocitrate dehydrogenase 1 and/or the proposed inactivator of isocitrate dehydrogenase 2 is a potential target for drugs against persistent mycobacteria. In addition, competitive inhibition of isocitrate lyases along with a reduction in the inactivation of isocitrate dehydrogenases appears to be a feasible strategy for targeting persistent mycobacteria. CONCLUSION: We used kinetic modeling of biochemical pathways to assess various potential anti-tuberculous drug targets that interfere with the glyoxylate bypass flux, and indicated the type of inhibition needed to eliminate the pathogen. The advantage of such an approach to the assessment of drug targets is that it facilitates the study of systemic effect(s) of the modulation of the target enzyme(s) in the cellular environment.


Species
- aca: initial 0.5; fixed; CHEBI:15351; KEGG C00024
- oaa: initial 0.004; fixed; CHEBI:30744; KEGG C00036
- coa: initial 0.0001; fixed; CHEBI:15346; KEGG C000010
- cit: initial 3; CHEBI:30769; KEGG C00158
- icit: initial 0.018; CHEBI:30887; KEGG C00311
- akg: initial 0.2; CHEBI:30915; KEGG C00026
- sca: initial 0.04; CHEBI:15380; KEGG C00091
- suc: initial 0.6; CHEBI:15741; KEGG C00042
- fa: initial 0.3; CHEBI:18012; KEGG C00122
- mal: initial 1.8; CHEBI:6650; KEGG C00711
- gly: initial 4; CHEBI:16891; KEGG C00048
- biosyn: initial 0.1; fixed

Reactions
1. CS: aca + oaa <=> coa + cit
   rate = cell * (Vf_cs * aca / Kaca_cs * oaa / Koaa_cs - Vr_cs * coa / Kcoa_cs * cit / Kcit_cs) / ((1 + aca / Kaca_cs + coa / Kcoa_cs) * (1 + oaa / Koaa_cs + cit / Kcit_cs))
   with Vf_cs = 91.2 mM per min, Kaca_cs = 0.03 mM, Koaa_cs = 0.07 mM, Vr_cs = 0.912 mM per min, Kcoa_cs = 0.3 mM, Kcit_cs = 0.7 mM
   KEGG R00351
2. ACN: cit <=> icit
   rate = cell * (Vf_acn * cit / Kcit_acn - Vr_acn * icit / Kicit_acn) / (1 + cit / Kcit_acn + icit / Kicit_acn)
   with Vf_acn = 91.2 mM per min, Kcit_acn = 1.7 mM, Vr_acn = 0.912 mM per min, Kicit_acn = 3.33 mM
   KEGG R01324
3. ICD: icit <=> akg
   rate = cell * (Vf_icd * icit / Kicit_icd - Vr_icd * akg / Kakg_icd) / (1 + icit / Kicit_icd + akg / Kakg_icd)
   with Vf_icd = 14.72 mM per min, Kicit_icd = 0.008 mM, Vr_icd = 0.1472 mM per min, Kakg_icd = 0.13 mM
   KEGG R00709
4. KDH: akg <=> sca
   rate = cell * (Vf_kdh * akg / Kakg_kdh - Vr_kdh * sca / Ksca_kdh) / (1 + akg / Kakg_kdh + sca / Ksca_kdh)
   with Vf_kdh = 35.84 mM per min, Kakg_kdh = 0.1 mM, Vr_kdh = 0.3584 mM per min, Ksca_kdh = 1 mM
   KEGG R08549
5. ScAS: sca <=> suc
   rate = cell * (Vf_scas * sca / Ksca_scas - Vr_scas * suc / Ksuc_scas) / (1 + sca / Ksca_scas + suc / Ksuc_scas)
   with Vf_scas = 3.5 mM per min, Ksca_scas = 0.02 mM, Vr_scas = 0.035 mM per min, Ksuc_scas = 5 mM
   KEGG R00407
6. SDH: suc <=> fa
   rate = cell * (Vf_sdh * suc / Ksuc_sdh - Vr_sdh * fa / Kfa_sdh) / (1 + suc / Ksuc_sdh + fa / Kfa_sdh)
   with Vf_sdh = 7.38 mM per min, Ksuc_sdh = 0.02 mM, Vr_sdh = 7.31 mM per min, Kfa_sdh = 0.4 mM
   KEGG R00402
7. FUM: fa <=> mal
   rate = cell * (Vf_fum * fa / Kfa_fum - Vr_fum * mal / Kmal_fum) / (1 + fa / Kfa_fum + mal / Kmal_fum)
   with Vf_fum = 44.64 mM per min, Kfa_fum = 0.15 mM, Vr_fum = 37.2 mM per min, Kmal_fum = 0.04 mM
   KEGG R01082
8. MDH: mal <=> oaa
   rate = cell * (Vf_mdh * mal / Kmal_mdh - Vr_mdh * oaa / Koaa_mdh) / (1 + mal / Kmal_mdh + oaa / Koaa_mdh)
   with Vf_mdh = 356.64 mM per min, Kmal_mdh = 2.6 mM, Vr_mdh = 353.11 mM per min, Koaa_mdh = 0.04 mM
   KEGG R00342
9. ICL: icit <=> suc + gly
   rate = cell * (Vf_icl * icit / Kicit_icl - Vr_icl * suc / Ksuc_icl * gly / Kgly_icl) / (1 + icit / Kicit_icl + suc / Ksuc_icl + gly / Kgly_icl + icit / Kicit_icl * suc / Ksuc_icl + suc / Ksuc_icl * gly / Kgly_icl)
   with Vf_icl = 1.9 mM per min, Kicit_icl = 0.604 mM, Vr_icl = 0.019 mM per min, Ksuc_icl = 0.59 mM, Kgly_icl = 0.13 mM
   KEGG R00479
10. MS: gly + aca <=> mal + coa
   rate = cell * (Vf_ms * gly / Kgly_ms * aca / Kaca_ms - Vr_ms * mal / Kmal_ms * coa / Kcoa_ms) / ((1 + gly / Kgly_ms + mal / Kmal_ms) * (1 + aca / Kaca_ms + coa / Kcoa_ms))
   with Vf_ms = 1.9 mM per min, Kgly_ms = 2 mM, Kaca_ms = 0.01 mM, Vr_ms = 0.019 mM per min, Kmal_ms = 1 mM, Kcoa_ms = 0.1 mM
   KEGG R00472
11. SYN: akg <=> biosyn
   modifier: icit (raises the rate)
   rate = cell * 0.188 * (Vf_icd * icit / Kicit_icd - Vr_icd * akg / Kakg_icd) / (1 + icit / Kicit_icd + akg / Kakg_icd)
   with Vf_icd = 14.72 mM per min, Kicit_icd = 0.008 mM, Vr_icd = 0.1472 mM per min, Kakg_icd = 0.13 mM
   GO:0006103